2-(all-trans-polyprenyl)phenol 6-hydroxylase (prephenate)
Rhea reaction RHEA:81679

Enzyme classification: EC 1.97.1.15, 2-(all-trans-polyprenyl)phenol 6-hydroxylase (prephenate)
Equation: a 2-methoxy-6-(all-trans-polyprenyl)phenol + prephenate + A + H(+) = a 2-methoxy-6-(all-trans-polyprenyl)benzene-1,4-diol + 3-phenylpyruvate + AH2 + CO2
Left side:
- a 2-methoxy-6-(all-trans-polyprenyl)phenol: POLYMER:9551; formula C7H8O2(C5H8)n, charge (0)(0)n; polymer of CHEBI:62731
- prephenate [(1s,4s)-prephenate(2−)]: CHEBI:29934; formula C10H8O6, charge -2; SMILES O=C([O-])C(=O)C[C@]1(C(=O)[O-])C=C[C@@H](O)C=C1
- A [hydrogen acceptor]: CHEBI:13193; formula R, charge 0; SMILES *
- H(+) [hydron]: CHEBI:15378; formula H, charge 1; SMILES [H+]
Right side:
- a 2-methoxy-6-(all-trans-polyprenyl)benzene-1,4-diol: POLYMER:10858; formula C7H8O3(C5H8)n, charge (0)(0)n; polymer of CHEBI:84166
- 3-phenylpyruvate [keto-phenylpyruvate]: CHEBI:18005; formula C9H7O3, charge -1; SMILES O=C([O-])C(=O)Cc1ccccc1
- AH2 [hydrogen donor]: CHEBI:17499; formula H2R, charge 0; SMILES [H]*[H]
- CO2 [carbon dioxide]: CHEBI:16526; formula CO2, charge 0; SMILES O=C=O
Status: approved, chemically balanced.
Cross-references: EcoCyc RXN-24918; MetaCyc RXN-24918
General form of 1 reaction(s):
- 2-methoxy-6-(all-trans-octaprenyl)phenol + prephenate + A + H(+) = 2-methoxy-6-(all-trans-octaprenyl)benzene-1,4-diol + 3-phenylpyruvate + AH2 + CO2 (RHEA:81683)

Enzymes curated in Swiss-Prot (2 proteins, 1 organisms):
- Escherichia coli (strain K12): ubiV, Ubiquinone biosynthesis hydroxylase UbiV (P45475; physiological direction left-to-right; experimental; PMID:38507448); ubiU, Ubiquinone biosynthesis hydroxylase UbiU (P45527; physiological direction left-to-right; experimental; PMID:38507448)

Literature: PMID:38507448, PMID:31289180
